RASL11A: innate immunity interactions
Curated in InnateDB. Organism: Homo sapiens.

- RASL11A interacts with ELAVL1 (physical association; RASL11A rna). anti bait coimmunoprecipitation, epithelial cell, cervical cell line, PMID 19322201